SAMM50: innate immunity interactions
Curated in InnateDB. Organism: Homo sapiens.

- SUZ12 interacts with SAMM50 (physical association). anti bait coimmunoprecipitation, epithelial cell, prostate gland, PMID 24457600; affinity chromatography technology, PMID 24457600